MNXR122223: RXN-8285.c

Reaction: ajugose + stachyose = 2 verbascose
Mass and charge balanced.
Compounds:
- ajugose (MNXM10611; chebi:28554), C36H62O31, charge 0, SMILES OC[C@H]1O[C@H](OC[C@H]2O[C@H](OC[C@H]3O[C@H](OC[C@H]4O[C@H](OC[C@H]5O[C@H](O[C@]6(CO)O[C@H](CO)[C@@H](O)[C@@H]6O)[C@H](O)[C@@H](O)[C@@H]5O)[C@H](O)[C@@H](O)[C@H]4O)[C@H](O)[C@@H](O)[C@H]3O)[C@H](O)[C@@H](O)[C@H]2O)[C@H](O)[C@@H](O)[C@H]1O
- stachyose (MNXM729340; chebi:17164), C24H42O21, charge 0, SMILES OC[C@H]1O[C@H](OC[C@H]2O[C@H](OC[C@H]3O[C@H](O[C@]4(CO)O[C@H](CO)[C@@H](O)[C@@H]4O)[C@H](O)[C@@H](O)[C@@H]3O)[C@H](O)[C@@H](O)[C@H]2O)[C@H](O)[C@@H](O)[C@H]1O
- verbascose (MNXM7880; chebi:28586), C30H52O26, charge 0, SMILES OC[C@H]1O[C@H](OC[C@H]2O[C@H](OC[C@H]3O[C@H](OC[C@H]4O[C@H](O[C@]5(CO)O[C@H](CO)[C@@H](O)[C@@H]5O)[C@H](O)[C@@H](O)[C@@H]4O)[C@H](O)[C@@H](O)[C@H]3O)[C@H](O)[C@@H](O)[C@H]2O)[C@H](O)[C@@H](O)[C@H]1O
EC numbers: 2.4.1; 2.4.1.-

The same reaction in each source database:
- MetaCyc RXN-8285: 2 verbascose => ajugose + stachyose
- ModelSEED rxn24751 (RXN-8285.c): 2 Verbascose = Stachyose + Ajugose
- ModelSEED rxn32140 (RXN-8285; rxn1324_m): 2 Verbascose = Stachyose + Ajugose
